Curated chemical-gene interactions, Comparative Toxicogenomics Database
Organism: Drosophila melanogaster

The compound results in decreased expression of mRNA:
- Duox (PMID 31575764)

Interactions in context:
- CYP6A2 protein affects the susceptibility to the compound (PMID 23933061)
- CYP6A8 protein affects the susceptibility to the compound (PMID 12826097)
- CYP6G1 gene mutant form results in decreased susceptibility to the compound (PMID 15245421)
- CYP6G1 protein affects the susceptibility to the compound (PMID 12826097, 23933061)
- CYP6G1 protein results in decreased susceptibility to the compound (PMID 17912692)
- CYP6G1 protein results in increased metabolism of the compound (PMID 17912692)
- REL protein affects the susceptibility to the compound (PMID 28578396)
- SLMAP protein affects the susceptibility to the compound (PMID 28578396)
- UPD1 protein affects the susceptibility to the compound (PMID 28578396)

Effects on cell and tissue processes:
- the compound results in increased aggressive behavior (PMID 34000340)
- Bungarotoxins inhibits the reaction [the compound affects calcium ion homeostasis], in Cholinergic Neurons (PMID 16453147)
- the compound affects calcium ion homeostasis, in Cholinergic Neurons (PMID 16453147)
- Mecamylamine inhibits the reaction [the compound affects calcium ion homeostasis], in Cholinergic Neurons (PMID 16453147)
- the compound results in decreased cellular metabolic process, in Head (PMID 34000340)
- the compound affects dopamine metabolic process, in Head (PMID 34000340)
- [the compound affects dopamine metabolic process] which results in decreased abundance of Dopamine, in Head (PMID 34000340)
- [REL protein affects the susceptibility to the compound] which affects eclosion, in Body Regions (PMID 28578396)
- [SLMAP protein affects the susceptibility to the compound] which affects eclosion, in Body Regions (PMID 28578396)
- [UPD1 protein affects the susceptibility to the compound] which affects eclosion, in Body Regions (PMID 28578396)
- the compound results in increased grooming behavior (PMID 34000340)
- the compound results in decreased host-mediated regulation of intestinal microbiota composition, in Intestines (PMID 31575764)
- the compound affects lipid catabolic process, in Head (PMID 34000340)
- [the compound affects lipid catabolic process] which results in increased abundance of Thiobarbituric Acid Reactive Substances, in Head (PMID 34000340)
- the compound results in decreased locomotory exploration behavior (PMID 34000340)
- the compound results in decreased negative gravitaxis (PMID 34000340)
- the compound results in increased negative regulation of hydrogen peroxide biosynthetic process, in Tissues (PMID 31575764)
- the compound results in increased negative regulation of innate immune response, in Tissues (PMID 31575764)
- the compound results in increased negative regulation of peptidoglycan recognition protein signaling pathway, in Tissues (PMID 31575764)
- the compound affects reactive oxygen species metabolic process, in Head (PMID 34000340)
- the compound affects reactive oxygen species metabolic process, in Body Regions (PMID 34000340)
- [the compound affects reactive oxygen species metabolic process] which results in increased abundance of Reactive Oxygen Species, in Head (PMID 34000340)
- [the compound affects reactive oxygen species metabolic process] which results in increased abundance of Reactive Oxygen Species, in Body Regions (PMID 34000340)
- the compound results in decreased superoxide dismutase activity, in Head (PMID 34000340)
- the compound results in decreased superoxide dismutase activity, in Body Regions (PMID 34000340)

Compound: imidacloprid (MeSH C082359)
